ARL6IP4 (ADP-ribosylation-like factor 6 interacting protein 4)
Signalling relations curated in SPIKE. Organism: Homo sapiens.

Interacts with: ARL6 (IP) [PMID 16189514]